Enzyme: DUSP1
Organism: Homo sapiens
Modification: phosphorylation
Protein name: Dual specificity protein phosphatase 1

Substrates and sites (the sources may list a subunit or partner of the modifying enzyme):
1. MAPK1: Thr185 [NCI-PID, Reactome, SIGNOR; PMID 7535768, 7761091, 7939666, 8221888, 9430728]; Tyr187 [NCI-PID, Reactome, SIGNOR; PMID 7535768, 7761091, 7939666, 8221888, 9430728]
2. MAPK14: Thr180 [KEA; PMID 12758252]; Tyr182 [KEA; PMID 15659558]
3. MAPK3: Thr202 [NCI-PID, Reactome, SIGNOR; PMID 7535768, 7761091, 7939666, 8221888, 9430728]; Tyr204 [NCI-PID, Reactome, SIGNOR; PMID 7535768, 7761091, 7939666, 8221888, 9430728]